Tryptophan metabolism in Escherichia coli str. K-12 substr. W3110
Subsystem of iY75_1357, a genome-scale metabolic model of Escherichia coli str. K-12 substr. W3110. It holds 1 reaction and 1 gene.

1. Tryptophan transaminase (TRPTA), EC 2.6.1.27
   2-Oxoglutarate + L-Tryptophan <-> L-Glutamate + Indolepyruvate C11H8NO3  (cytosol)
   Genes: Y7U_RS21075